Androgen receptor activation, increased leads to Anogenital distance (AGD), increased
Key event relationship 3628, AOP-Wiki
Upstream event: Androgen receptor activation, increased
Downstream event: Anogenital distance (AGD), increased

Taxa (evidence): rat (high), human (low)
Life stages: Fetal (high)
Sex: Female (high)

Part of:
- Androgen receptor agonism leading to long anogenital distance (AGD) in female offspring (AOP 547)

Description:
This KER describes how increased androgen receptor (AR) activation in females during fetal development can lead to an increased AGD. The AR is a member of the steroid hormone receptor family and mediates the biological effects of androgens. Increased AR activation can occur either through AR agonism (i.e., activation of the receptor by a compound) or through elevated levels of endogenous hormones such as testosterone or dihydrotestosterone (DHT) (Dalton & Gao, 2010; Davey & Grossmann, 2016; Luetjens & Weinbauer, 2012; Naamneh Elzenaty et al., 2022; Sutinen et al., 2017).
Anogenital distance (AGD) refers to the distance between the anus and the external genitalia. In both rodents and humans, female AGD is approximately half the length of male AGD (Liu et al., 2014; Salazar-Martinez et al, 2004; Schwartz et al., 2019; Sharpe, 2020; Thankamony at al., 2016; Wise, 2024). This difference is due to androgen-dependent regulation of perineal growth during fetal development in males, whereas in females, the absence of androgens limits this growth (Ipulan at al., 2016; Schwartz at al., 2019; Sharpe, 2020; Welsh at al., 2008).
It should be noted that the upstream Key Event (KE) ‘increase, androgen receptor activation’ (KE-2274) specifically focuses on increased activation of the androgen receptor in vivo, while most methods that can be used to measure AR activity are carried out in vitro. Indirect information about this KE may for example be provided from assays showing in vitro AR agonism, increased in vitro or in vivo testosterone production/levels or increased in vitro or in vivo dihydrotestosterone (DHT) production/levels.

Evidence collection:
A systematic weight of evidence approach was applied to collect, evaluate, extract and integrate evidence for the KER.
Literature search
First, a scoping literature search was performed in PubMed to identify relevant model substances using the search string: (anogenital distance OR AGD) AND (androgen receptor OR testosterone OR dihydrotestosterone) AND female. This search was performed on January 10, 2025. Additionally, results from a previous literature search conducted for the development of KER 2820 were reviewed (Holmer at., 2024).
Based on these findings, the following model substances were selected for developing the KER: methyl testosterone, testosterone, testosterone propionate and trenbolone.
A targeted literature search was performed on January 28, 2025, in PubMed and Web of Science using the following search strings:
PubMed: ("testosterone propionate"[Title/Abstract] OR "Testosterone Propionate"[MeSH Terms] OR "trenbolone"[Title/Abstract] OR "Trenbolone Acetate"[MeSH Terms] OR "methyl testosterone"[Title/Abstract] OR "Methyltestosterone"[MeSH Terms]) AND ("anogenital distance"[Title/Abstract] OR "AGD"[Title/Abstract])
Web of Science, Core Collection: (("testosterone propionate" OR "trenbolone" OR "methyl testosterone") AND ("anogenital distance*" OR "AGD"))
The retrieved publications were imported into Rayyan (https://www.rayyan.ai), and duplicates were removed, resulting in 40 unique publications. Screening was performed in two stages—titles and abstracts, followed by full-text review—using the following criteria:
Inclusion criteria:
- Primary literature on prenatal exposure to testosterone, testosterone propionate, trenbolone or methyl testosterone in rat or mouse measuring anogenital distance in female offspring as an outcome
- Reviews on anogenital distance
Exclusion criteria:
- Not in English
- Not full text
After screening of titles and abstract 33 publications were retained for full-text review. Of these, 14 original studies and 1 review met the inclusion criteria. Screening of reference lists identified two additional publications.
An additional literature search was conducted on August 16, 2025, in PubMed to identify reviews on AGD using the search string:
("anogenital distance"[Title/Abstract] OR "AGD"[Title/Abstract]) AND (review[Filter] OR systematicreview[Filter]).
This search identified 10 relevant reviews, which were analysed for supplementary evidence.
Data extraction and study quality assessment
Data was extracted from the publications into an Excel template and divided into datasets based on administered doses, exposure timepoint and measurement timepoint.
Study reliability was assessed using the Science in Risk Assessment and Policy (SciRAP) tools for in vivo studies (http://www.scirap.org). The SciRAP criteria, including considerations for each criterion and identification of key criteria, are summarized in Table 1. The SciRAP assessment for each dataset was then translated into a reliability category based on predefined principles (Table 2). The overall confidence in the evidence for each model substance was categorized as strong, moderate, or weak, based on reliability and consistency (Table 3). All data extraction, SciRAP assessments, and categorizations were performed by one reviewer and verified by a second reviewer, with disagreements resolved through discussion.

Biological plausibility:
The biological plausibility for this KER is judged to be high based on the following:
- During the masculinization programming window of fetal development, androgens drive the masculinization process in males, including growth of the perineum, which can be measured as anogenital distance (AGD), the distance between the anus and the genitalia. In female fetuses, lower androgen levels limit this growth, resulting in male AGD being approximately twice as long as female AGD (Liu et al., 2014; Salazar-Martinez et al, 2004; Schwartz at al., 2019; Sharpe, 2020; Thankamony at al., 2016; Welsh at al., 2008; Wise, 2024).
- Studies in androgen receptor (AR) knockout mice demonstrate that AR is essential for a longer AGD, as male AR knockout mice exhibit AGD lengths comparable to female wild-type mice (Yeh et al., 2002, Sato et al., 2004).
- The mechanism underlying androgen regulation of perineal growth likely involves androgen-mediated development of the levator ani and bulbocavernosus (LABC) muscle complex in the perineum. AR knockout in non-myocytic cells of the LABC leads to defective muscle formation and reduced AGD (Ipulan et al., 2016). Furthermore, differential gene expression profiles have been observed in the perineum of male and female rats (Schwartz et al., 2019)
- An association between higher testosterone levels in young women and longer AGD has been reported in a cross-sectional study (Mira-Escolano at al., 2014).
- Epidemiological studies of women with polycystic ovary syndrome (PCOS) indicate that elevated androgen levels are associated with increased AGD. Women with PCOS produce higher androgen levels (Yang & Chen, 2024), and several studies have shown longer AGD in women with PCOS (Pan at al., 2021; Zamani at al., 2023). Evidence regarding AGD in daughters of women with PCOS is mixed: Barrett at al. (2018) reported an association, whereas Glintborg at al. (2019) did not. Additionally, one study found that fetuses of women with PCOS exhibited longer AGD (Perlman et al., 2020).

Empirical evidence:
The empirical evidence for this KER is judged to be high based on the following: .
The empirical evidence is based on four model substances: methyl testosterone, testosterone, testosterone propionate and trenbolone. Evidence for the upstream KE (androgen receptor activation, increased) is derived from in vitro assays assessing AR agonism, as well as in vivo Hershberger assays that measure androgenic effects. Evidence for the downstream KE (Anogenital distance, increased) is based on prenatal in vivo studies measuring AGD. To date, no in vivo studies have measured both KEs within the same experiment.
Evidence for the upstream KE
Methyl testosterone
Methyl testosterone is synthetic androgen previously used as a pharmaceutical. It binds to AR and acts as an AR agonist in vitro (Kleinstreuer et al., 2018; Judson et al., 2020) and show androgen activity in vivo in Hershberger assays (Browne et al., 2018).
Testosterone
Testosterone is an endogenous androgen that binds to AR and acts as an AR agonist.
Testosterone propionate
Testosterone propionate is synthetic androgen formerly used as a pharmaceutical. It binds to AR and acts as an AR agonist in vitro (Kleinstreuer et al., 2018; Judson et al., 2020) and show androgen activity in vivo in Hershberger assays (Browne et al., 2018).
Trenbolone
Trenbolone is synthetic androgen used in veterinary medicine. It binds to AR and acts as an AR agonist in vitro(Kleinstreuer et al., 2018; Judson et al., 2020) and show androgen activity in vivo in Hershberger assays (Browne et al., 2018).
Evidence for the downstream KE
Methyl testosterone
Overall confidence in the data for methyl testosterone is weak. 2 publications including 3 datasets were analysed. Increased AGD in females was observed in all three datasets, but the datasets were classified as not reliable (Table 4).
Testosterone
Overall confidence in the data for testosterone is weak. 3 publications including 16 datasets were analysed. All datasets were classified as not reliable. Increased AGD in females was observed in 12 out of 16 datasets. The conflicting results in four datasets, i.e. no effect on AGD in females, could possibly be explained by that exposure was only during one of the days GD19, 20, 21 or 22, which is at the end of the male programming window GD16-20. Effect was observed in the same study for exposure during GD16, 17 or 18 (Table 4).
Testosterone propionate
Overall confidence in the data for testosterone propionate is moderate. 9 publications including 22 datasets were analysed. Increased AGD in females was observed in eight out of twelve datasets classified as reliable without restriction and in both datasets classified as reliable with restriction. The conflicting results, i.e. no effect on AGD in females, could possibly be explained in three of the datasets (testosterone-propionate-3B, testosterone-propionate-8B and testosterone-propionate-8C) by that AGD was measured at later timepoint (PND24, at puberty, PND75), since an effect was observed in the same studies when AGD was measured at earlier timepoints (PND2, PND1). The conflicting result, i.e. no effect on AGD in females, in the fourth dataset (testosterone-propionate-7) cannot be explained by differences in study design. Increased AGD in females was also observed in seven out of eight datasets classified as non-reliable. The dataset, testosterone-propionate-2B, showed increased AGD but the authors report that it was not significant (Table 4).
Trenbolone
Overall confidence in the data for trenbolone is strong. 2 publications including 2 datasets were analysed. Increased AGD in females was observed in two datasets classified as reliable (Table 4).

Uncertainties and inconsistencies:
For the model substances, there were some inconsistencies in the empirical evidence, but they could mostly be explained by differences in study design.

Known modulating factors:
No known modulating factors have been identified for this KER.
Modulating Factor (MF) | MF Specification | Effect(s) on the KER | Reference(s)
| | |

Quantitative understanding:
The quantitative understanding of the KER is low. This is a consequence of it not being possible to measure the upstream and the downstream event in the same study.

Response-response relationship:
No specific evidence for response-response relationships has been identified for this KER.

Time scale:
In a prenatal in vivo study, exposure to a substance that acts on the upstream KE (androgen receptor activation) for five to six days during the masculinization window (around GD16-20 in rats) can lead to a measurable effect on the downstream KE (increased anogenital distance) at PND2 (Hotchkiss et al., 2007; Wilson et al., 2002; Wolf et al., 2004).

Feedback loops:
No specific evidence for feedforward or feedback loops has been identified for this KER.

Taxonomic applicability:
Taxonomic Applicability
The biologically plausible taxonomic applicability domain is mammals, as fetal masculinization is regulated by androgens across all mammalian species (Welsh, 2014). The empirical taxonomic applicability domain is based on rat, supported by prenatal studies demonstrating that androgen receptor activation leads to a measurable increase in female AGD (Armoskus et al., 2014; Guerra et al., 2014; Hotchkiss et al., 2007; Sathishkumar et al., 2011; Welsh et al., 2009; Wilson et al., 2002; Wolf et al., 2002; Wolf et al., 2004). Additionally, epidemiological studies suggest that elevated androgen levels in women are associated with increased AGD (Mira-Escolano et al., 2014; Pan et al., 2021; Zamani et al., 2023).
Sex applicability
This KER focuses on effects on AGD in females, supported by empirical evidence from prenatal studies in rats (Armoskus et al., 2014; Guerra et al., 2014; Hotchkiss et al., 2007; Sathishkumar et al., 2011; Welsh et al., 2009; Wilson et al., 2002; Wolf et al., 2002; Wolf et al., 2004).
Life Stage Applicability
Growth of AGD in rats is regulated by androgens during the masculinization programming window, which occurs during fetal development around GD16-20 (MacLeod et al., 2010; Welsh et al., 2008).

References:
Armoskus, C., Mota, T., Moreira, D., & Tsai, H.-W. (2014). Effects of Prenatal Testosterone Exposure on Sexually Dimorphic Gene Expression in the Neonatal Mouse Cortex and Hippocampus. Journal of Steroids & Hormonal Science, 5(3), 1000139.
Barrett, E. S., Hoeger, K. M., Sathyanarayana, S., Abbott, D. H., Redmon, J. B., Nguyen, R. H. N., & Swan, S. H. (2018). Anogenital distance in newborn daughters of women with polycystic ovary syndrome indicates fetal testosterone exposure. Journal of Developmental Origins of Health and Disease, 9(3), 307–314. https://doi.org/10.1017/S2040174417001118
Browne, P., Kleinstreuer, N. C., Ceger, P., Deisenroth, C., Baker, N., Markey, K., Thomas, R. S., Judson, R. J., & Casey, W. (2018). Development of a curated Hershberger database. Reproductive Toxicology, 81, 259–271. https://doi.org/10.1016/j.reprotox.2018.08.016
Dalton, J. T., & Gao, W. (2010). Androgen Receptor. In C. M. Bunce & M. J. Campbell (Eds), Nuclear Receptors (pp. 143–182). Springer Netherlands. https://doi.org/10.1007/978-90-481-3303-1_6
Davey, R.A., Grossmann, M. (2016). Androgen Receptor Structure, Function and Biology: From Bench to Bedside. Clin Biochem Rev. Feb;37(1):3-15.
Glintborg, D., Jensen, R. C., Schmedes, A. V., Brandslund, I., Kyhl, H. B., Jensen, T. K., & Andersen, M. S. (2019). Anogenital distance in children born of mothers with polycystic ovary syndrome: The Odense Child Cohort. Human Reproduction, 34(10), 2061–2070. https://doi.org/10.1093/humrep/dez122
Guerra, M., Silva, R., Luchiari, H., Sanabria, M., & Kempinas, W. (2014). Perinatal Androgenic Exposure and Reproductive Health Effects Female Rat Offspring. Journal of Toxicology and Environmental Health-Part A-Current Issues, 77(7), 375–389. https://doi.org/10.1080/15287394.2013.874881
Hotchkiss, A. K., Lambright, C. S., Ostby, J. S., Parks-Saldutti, L., Vandenbergh, J. G., & Gray, L. E. J. (2007). Prenatal testosterone exposure permanently masculinizes anogenital distance, nipple development, and reproductive tract morphology in female Sprague-Dawley rats. Toxicological Sciences : An Official Journal of the Society of Toxicology, 96(2), 335–345. https://doi.org/10.1093/toxsci/kfm002
Ipulan, L. A., Raga, D., Suzuki, K., Murashima, A., Matsumaru, D., Cunha, G., & Yamada, G. (2016). Investigation of sexual dimorphisms through mouse models and hormone/hormone-disruptor treatments. Differentiation; Research in Biological Diversity, 91(4–5), 78–89. https://doi.org/10.1016/j.diff.2015.11.001
Juárez, J., Corsi-Cabrera, M., & del Río-Portilla, I. (1995). Effects of prenatal testosterone treatment on sex differences in the EEG activity of the rat. Brain Research, 694(1–2), 21–28. https://doi.org/10.1016/0006-8993(95)00725-6
Judson, R., Houck, K., Paul Friedman, K., Brown, J., Browne, P., Johnston, P. A., Close, D. A., Mansouri, K., & Kleinstreuer, N. (2020). Selecting a minimal set of androgen receptor assays for screening chemicals. Regulatory Toxicology and Pharmacology, 117, 104764. https://doi.org/10.1016/j.yrtph.2020.104764
Kato, S., Matsumoto, T., Kawano, H., Sato, T., & Takeyama, K. (2004). Function of androgen receptor in gene regulations. The Journal of Steroid Biochemistry and Molecular Biology, 89–90, 627–633. https://doi.org/10.1016/j.jsbmb.2004.03.099
Kawashima, K., Nakaura, S., Nagao, S., Tanaka, S., & Kuwamura, T. (1975). Quantitative evaluation of virilizing activity of steroids by measuring morphological changes in uro-genital region of rats. Endocrinologia Japonica, 22(5), 439–444. https://doi.org/10.1507/endocrj1954.22.439
Kawashima, K., Nakaura, S., Nagao, S., Tanaka, S., Kuwamura, T., & Omori, Y. (1978). Virilizing effect of methyltestosterone on female descendants in the rat. Endocrinologia Japonica, 25(1), 1–6. https://doi.org/10.1507/endocrj1954.25.1
Kleinstreuer, N. C., Browne, P., Chang, X., Judson, R., Casey, W., Ceger, P., Deisenroth, C., Baker, N., Markey, K., & Thomas, R. S. (2018). Evaluation of androgen assay results using a curated Hershberger database. Reproductive Toxicology, 81, 272–280. https://doi.org/10.1016/j.reprotox.2018.08.017
Liu, C., Xu, X., & Huo, X. (2014). Anogenital distance and its application in environmental health research. Environmental Science and Pollution Research International, 21(8), 5457–5464. https://doi.org/10.1007/s11356-014-2570-z
Luetjens, C. M., & Weinbauer, G. F. (2012). Testosterone: Biosynthesis, transport, metabolism and (non-genomic) actions. In E. Nieschlag, H. M. Behre, & S. Nieschlag (Eds), Testosterone (4th edn, pp. 15–32). Cambridge University Press. https://doi.org/10.1017/CBO9781139003353.003
MacLeod, D. J., Sharpe, R. M., Welsh, M., Fisken, M., Scott, H. M., Hutchison, G. R., Drake, A. J., & Van Den Driesche, S. (2010). Androgen action in the masculinization programming window and development of male reproductive organs. International Journal of Andrology, 33(2), 279–287. https://doi.org/10.1111/j.1365-2605.2009.01005.x
McCoy, S. J., & Shirley, B. A. (1992). Effects of prenatal administration of testosterone and cortisone on the reproductive system of the female rat. Life Sciences, 50(9), 621–628. https://doi.org/10.1016/0024-3205(92)90248-n
Mira-Escolano, M., Mendiola, J., Mínguez-Alarcón, L., Roca, M., Cutillas-Tolín, A., López-Espín, J., & Torres-Cantero, A. (2014). Anogenital distance of women in relation to their mother’s gynaecological characteristics before or during pregnancy. Reproductive Biomedicine Online, 28(2), 209–215. https://doi.org/10.1016/j.rbmo.2013.09.026
Naamneh Elzenaty, R., Du Toit, T., & Flück, C. E. (2022). Basics of androgen synthesis and action. Best Practice & Research Clinical Endocrinology & Metabolism, 36(4), 101665. https://doi.org/10.1016/j.beem.2022.101665
Pan, Z., Zhu, F., & Zhou, K. (2021). A Systematic Review of Anogenital Distance and Gynecological Disorders: Endometriosis and Polycystic Ovary Syndrome. Frontiers in Endocrinology, 12, 696879. https://doi.org/10.3389/fendo.2021.696879
Perlman, S., Toledano, Y., Kivilevitch, Z., Halevy, N., Rubin, E., & Gilboa, Y. (2020). Foetal Sonographic Anogenital Distance Is Longer in Polycystic Ovary Syndrome Mothers. Journal of Clinical Medicine, 9(9), 2863. https://doi.org/10.3390/jcm9092863
Rhees, R. W., Kirk, B. A., Sephton, S., & Lephart, E. D. (1997). Effects of Prenatal Testosterone on Sexual Behavior, Reproductive Morphology and LH Secretion in the Female Rat. Developmental Neuroscience, 19(5), 430–437. https://doi.org/10.1159/000111240
Salazar-Martinez, E., Romano-Riquer, P., Yanez-Marquez, E., Longnecker, M. P., & Hernandez-Avila, M. (2004). Anogenital distance in human male and female newborns: A descriptive, cross-sectional study. Environmental Health, 3(1), 8. https://doi.org/10.1186/1476-069X-3-8
Sathishkumar, K., Elkins, R., Chinnathambi, V., Gao, H., Hankins, G., & Yallampalli, C. (2011). Prenatal testosterone-induced fetal growth restriction is associated with down-regulation of rat placental amino acid transport. Reproductive Biology and Endocrinology, Aug 3;9:110. https://doi.org/10.1186/1477-7827-9-110
Sato, T., Matsumoto, T., Kawano, H., Watanabe, T., Uematsu, Y., Sekine, K., Fukuda, T., Aihara, K., Krust, A., Yamada, T., Nakamichi, Y., Yamamoto, Y., Nakamura, T., Yoshimura, K., Yoshizawa, T., Metzger, D., Chambon, P., & Kato, S. (2004). Brain masculinization requires androgen receptor function. Proceedings of the National Academy of Sciences, 101(6), 1673–1678. https://doi.org/10.1073/pnas.0305303101
Schwartz, C. L., Christiansen, S., Vinggaard, A. M., Axelstad, M., Hass, U., & Svingen, T. (2019). Anogenital distance as a toxicological or clinical marker for fetal androgen action and risk for reproductive disorders. Archives of Toxicology, 93(2), 253–272. https://doi.org/10.1007/s00204-018-2350-5
Sharpe, R. M. (2020). Androgens and the masculinization programming window: Human-rodent differences. Biochemical Society Transactions, 48(4), 1725–1735. https://doi.org/10.1042/BST20200200
Sutinen, P., Malinen, M., & Palvimo, J. J. (2017). Androgen Receptor. In M. Simoni & I. T. Huhtaniemi (Eds), Endocrinology of the Testis and Male Reproduction (pp. 395–416). Springer International Publishing. https://doi.org/10.1007/978-3-319-44441-3_12
Tehrani, F., Noroozzadeh, M., Zahediasl, S., Piryaei, A., Hashemi, S., & Azizi, F. (2014). The Time of Prenatal Androgen Exposure Affects Development of Polycystic Ovary Syndrome-Like Phenotype in Adulthood in Female Rats. International Journal of Endocrinology and Metabolism, 12(2). https://doi.org/10.5812/ijem.16502
Thankamony, A., Pasterski, V., Ong, K. K., Acerini, C. L., & Hughes, I. A. (2016). Anogenital distance as a marker of androgen exposure in humans. Andrology, 4(4), 616–625. https://doi.org/10.1111/andr.12156
Welsh, M., Saunders, P. T. K., Fisken, M., Scott, H. M., Hutchison, G. R., Smith, L. B., & Sharpe, R. M. (2008). Identification in rats of a programming window for reproductive tract masculinization, disruption of which leads to hypospadias and cryptorchidism. Journal of Clinical Investigation, 118(4), 1479–1490. https://doi.org/10.1172/JCI34241
Welsh, M., Sharpe, R., Walker, M., Smith, L., & Saunders, P. (2009). New Insights into the Role of Androgens in Wolffian Duct Stabilization in Male and Female Rodents. Endocrinology, 150(5), 2472–2480. https://doi.org/10.1210/en.2008-0529
Welsh, M., Suzuki, H., & Yamada, G. (2014). The Masculinization Programming Window. In O. Hiort & S. F. Ahmed (Eds), Endocrine Development (Vol. 27, pp. 17–27). S. Karger AG. https://doi.org/10.1159/000363609
Wilson, V. S., Lambright, C., Ostby, J., & Gray, L. E. J. (2002). In vitro and in vivo effects of 17beta-trenbolone: A feedlot effluent contaminant. Toxicological Sciences : An Official Journal of the Society of Toxicology, 70(2), 202–211. https://doi.org/10.1093/toxsci/70.2.202
Wise, L. D. (2024). Rodent anogenital distance recommendations. Birth Defects Research, 116(6), e2347. https://doi.org/10.1002/bdr2.2347
Wolf, C. J., Hotchkiss, A., Ostby, J. S., LeBlanc, G. A., & Gray, L. E. J. (2002). Effects of prenatal testosterone propionate on the sexual development of male and female rats: A dose-response study. Toxicological Sciences : An Official Journal of the Society of Toxicology, 65(1), 71–86. https://doi.org/10.1093/toxsci/65.1.71
Wolf, C. J., LeBlanc, G. A., & Gray, L. E. J. (2004). Interactive effects of vinclozolin and testosterone propionate on pregnancy and sexual differentiation of the male and female SD rat. Toxicological Sciences : An Official Journal of the Society of Toxicology, 78(1), 135–143. https://doi.org/10.1093/toxsci/kfh018
Wu, X.-Y., Li, Z.-L., Wu, C.-Y., Liu, Y.-M., Lin, H., Wang, S.-H., & Xiao, W.-F. (2010). Endocrine Traits of Polycystic Ovary Syndrome in Prenatally Androgenized Female Sprague-Dawley Rats. Endocrine Journal, 57(3), 201–209. https://doi.org/10.1507/endocrj.K09E-205
Yang, J., & Chen, C. (2024). Hormonal changes in PCOS. Journal of Endocrinology, 261(1), e230342. https://doi.org/10.1530/JOE-23-0342
Yeh, S., Tsai, M.-Y., Xu, Q., Mu, X.-M., Lardy, H., Huang, K.-E., Lin, H., Yeh, S.-D., Yeh, S., Tsai, M.-Y., Xu, Q., Mu, X.-M., Lardy, H., Huang, K.-E., Lin, H., Yeh, S.-D., Altuwaijri, S., Zhou, X., Xing, L., Boyce, B. F., Hung, M.-C., Zhang, S., Gan, L., & Chang, C. (2002). Generation and characterization of androgen receptor knockout (ARKO) mice: An in vivo model for the study of androgen functions in selective tissues. Proceedings of the National Academy of Sciences of the United States of America, 99(21), 13498–13503. https://doi.org/10.1073/pnas.212474399
Zamani, P., Hemati, Z., Kelishadi, R., Kolahdozan, S., Dianatinasab, M., & Keikha, M. (2023). Association between anogenital distance as a noninvasive index in the diagnosis and prognosis of reproductive disorder: A systematic review. International Journal of Reproductive Biomedicine, 21(8), 599–618. https://doi.org/10.18502/ijrm.v21i8.14016